# UDP-2,6-dideoxy-2-acetamidino-beta-L-galactose
KEGG compound C22270
Also called: UDP-L-FucNAm

[Properties]
Formula: C17H28N4O15P2
Exact mass: 590.1026
Mol weight: 590.37

[Reactions]
UDP-N-acetyl-beta-L-fucosamine <=> UDP-2,6-dideoxy-2-acetamidino-beta-L-galactose (R12584)

[Pathways]
O-Antigen nucleotide sugar biosynthesis (map00541)
Metabolic pathways (map01100)
Biosynthesis of nucleotide sugars (map01250)

[Modules]
UDP-L-FucNAm biosynthesis (M00923)
